# conserved hypothetical protein (PA2596)

Organism: Pseudomonas aeruginosa PAO1
Location: Unknown
General function: sulfur compound metabolic process, transport